A glycan

Properties:
* Mass: 2027.8 (Asn)
* Composition: (GlcNAc)2 (Man)10 (Asn)1

This glycan is (GlcNAc)2 (Man)10 (Asn)1.
KEGG glycan G11938

Cross-references:
* CCSD
* GlyTouCan: G69390GI
* JCGGDB: JCGG-STR000051
